circadian clock protein KaiB
KEGG ortholog K08481
Symbol: kaiB

Functional classification:
- KEGG Orthology (KO) > Not Included in Pathway or Brite > Unclassified: signaling and cellular processes > Signaling proteins

Genes in model organisms:
- Synechocystis sp. PCC 6803: sll0486, sll1596, slr0757

Cross-references:
- COG: COG0526

References:
- Ishiura M et al. Expression of a gene cluster kaiABC as a circadian feedback process in cyanobacteria. Science 281:1519-23 (1998) PMID:9727980 [Synechocystis]
